Compound: alpha-Zearalanol
KEGG compound C14752
Also called: Zeranol

Properties
- Formula: C18H26O5
- Exact mass: 322.1780
- Mol weight: 322.40

Classification
- Lipids > PK  Polyketides > PK04 Macrolides and lactone polyketides
- Natural toxins > Fungal toxins > Mycotoxins > Others

Comment
- Same as: D06362

Cross-references
- CAS: 26538-44-3
- PubChem: 17395750
- ChEBI: 35064
- PDB-CCD: 27J[PDBj]
- NIKKAJI: J10.434E
